Organism: Enterobacteriales
Source: RegPrecise 3
Regulator type: Transcription factor
Regulation mode: activator
Genomes: Salmonella typhimurium LT2 (2 genes); Yersinia pestis KIM (1 genes); Erwinia carotovora subsp. atroseptica SCRI1043 (2 genes); Klebsiella pneumoniae subsp. pneumoniae MGH 78578 (2 genes); Citrobacter koseri ATCC BAA-895 (1 genes); Enterobacter sp. 638 (2 genes); Escherichia coli str. K-12 substr. MG1655 (2 genes)
Most common sites: TTCTTGAAAAAAAGACC-(17)-CGTCAAAAATTTAAGGT, ATCTAAAAAAAATCGCT-(17)-TGTCAAAAATTGAAGGT, ATCTTAAAAAAAGAGCA-(17)-TGACGGTATTTTAAGGT, TTCTTGAAAAAGCGGCA-(17)-GGTCAAAAATTGAAGGC, TTCTTGAAAAAACGACC-(17)-CGTTAAAAATTTAAGGT, TTCTTAAAAATCCGACA-(17)-TGTCGAAAATTGAAGGT

Regulated gene orthologs, most conserved first:
- rhaS (L-rhamnose operon transcriptional activator RhaS, AraC family): 7 of 7 genomes (STM4048, y0590, ECA0441, KPN_04214, CKO_03099, Ent638_4066, b3905)
- rhaR (L-rhamnose operon transcriptional activator RhaR, AraC family): 5 of 7 genomes (STM4049, ECA0442, KPN_04215, Ent638_4065, b3906)

Regulog: RhaR - Enterobacteriales
Biological process: Rhamnose utilization
Effector: Rhamnose
Regulator family: AraC
